# L-piperazate synthase
EC 4.8.1.1
Class: Lyases > Nitrogen-oxygen lyases > Hydro-lyases
Systematic name: (3S)-1,2-diazinane-3-carboxylate hydrolase (N5-hydroxy-L-ornithine-forming)
Also called: ktzT (gene name)

Reaction:
* N5-hydroxy-L-ornithine = (3S)-1,2-diazinane-3-carboxylate + H2O

Reactions in KEGG:
* N5-Hydroxy-L-ornithine <=> (3S)-1,2-Diazinane-3-carboxylate + H2O (R12913)

Substrates:
* N5-hydroxy-L-ornithine

Products:
* (3S)-1,2-diazinane-3-carboxylate; H2O

Comment:
* Contains a heme b cofactor. The enzyme, characterized from the bacterium Kutzneria sp. 744, is one of very few enzymes known to result in the formation of an N-N bond. (3S)-1,2-diazinane-3-carboxylate (piperazate) is known to be incorporated into assorted secondary products that are produced by nonribosomal peptide synthetase or nonribosomal peptide synthetase/polyketide synthase hybrid pathways, such as the kutznerides, padanamides, himastatins, and sanglifehrins.

Orthologs:
* L-piperazate synthase (ktzT, K25585)

History:
* EC 4.8.1.1 created 2021

References:
* Du YL et al. A heme-dependent enzyme forms the nitrogen-nitrogen bond in piperazate. Nat Chem Biol 13:836-838 (2017) PMID:28628093
